Pathway figure: GLI1: A Therapeutic Target for Cancer
Paper: GLI1: A Therapeutic Target for Cancer. Justin T. Avery, et al. Front Oncol. 2021;11:673154. PMC8186314, F1
Text mining of the figure suggests these Homo sapiens genes: SHH, SMO, SUFU, GLI2, GLI1, KRAS, BRAF, SMAD3
Text mining of the figure suggests these Mus musculus genes: Shh, Smo, Sufu, Gli2, Gli1, Kras, Braf, Smad3, Myc

Caption: Canonical and Non-canonical activation of GLI1. Compounds originally designed to inhibit the Hedgehog pathway focused on canonical regulators, like SMO, but were found to be ineffective in some cancers due to non-canonical activation. Aberrant activation of GLI1 promotes DNA damage repair, invasion/metastasis, proliferation, and therapeutic resistance through transcriptional regulation of target genes.
